Data on one enzyme class from the literature (BRENDA)

Natural substrates and products:
- [Wnt]-O-(9Z)-hexadec-9-enoyl-L-serine + H2O -> [Wnt]-L-serine + (9Z)-hexadec-9-enoate (the enzyme removes the palmitoleate modification that is introduced to specific L-serine residues in Wnt proteins by [Wnt protein]-O-palmitoleoyl transferase); Homo sapiens [Suciu 2018]

Substrates and products:
- no measurable activity on representative sulfatase, phosphatase, phospholipase C or amidase/protease substrates; Homo sapiens [Kakugawa 2015]
- 4-nitrophenyl acetate + H2O -> 4-nitrophenol + acetate; Homo sapiens [Kakugawa 2015]
- [Wnt]-O-(9Z)-hexadec-9-enoyl-L-serine + H2O -> [Wnt]-L-serine + (9Z)-hexadec-9-enoate; Homo sapiens [Suciu 2018]
- [Wnt]-O-(9Z)-hexadec-9-enoyl-L-serine + H2O -> [Wnt]-L-serine + (9Z)-hexadec-9-enoate (product: Notum is a carboxylesterase that removes an essential palmitoleate moiety from Wnt proteins); Drosophila melanogaster, Homo sapiens [Kakugawa 2015]

Inhibitors (-):
- 2-[(2,3-dihydro-4H-1,4-benzoxazine-4-carbonyl)oxy]-7-[(6-phenoxypyridin-3-yl)methyl]tetrahydroimidazo[1,5-a]pyrazine-1,3(2H,5H)-dione; Homo sapiens [Suciu 2018]
- 7-(4-chlorobenzoyl)-2-[(2,3-dihydro-4H-1,4-benzoxazine-4-carbonyl)oxy]tetrahydroimidazo[1,5-a]pyrazine-1,3(2H,5H)-dione; Homo sapiens [Suciu 2018]
- 7-(4-chlorobenzyl)-1,3-dioxohexahydroimidazo[1,5-a]pyrazin-2(3H)-yl 2,3-dihydro-4Hbenzo[b][1,4]oxazine-4-carboxylate (i.e. ABC99, selective irreversible inhibitor. The optimized -hydroxyhydantoin carbamate inhibitor preserves Wnt-mediated cell signaling in the presence of NOTUM and is also converted into an ABPP probe for visualizing NOTUM in native biological systems); Homo sapiens [Suciu 2018]
- 7-[(2-chlorophenyl)methyl]-2-([4-(4-methoxyphenyl)piperazine-1-carbonyl]oxy)tetrahydroimidazo[1,5-a]pyrazine-1,3(2H,5H)-dione; Homo sapiens [Suciu 2018]
- 7-[(3-chlorophenyl)methyl]-2-([4-(4-methoxyphenyl)piperazine-1-carbonyl]oxy)tetrahydroimidazo[1,5-a]pyrazine-1,3(2H,5H)-dione; Homo sapiens [Suciu 2018]
- 7-[(4-bromophenyl)methyl]-2-[[4-(4-methoxyphenyl)piperazine-1-carbonyl]oxy]tetrahydroimidazo[1,5-a]pyrazine-1,3(2H,5H)-dione; Homo sapiens [Suciu 2018]
- 7-[(4-chlorophenyl)methyl]-2-([4-(4-methoxyphenyl)piperazine-1-carbonyl]oxy)tetrahydroimidazo[1,5-a]pyrazine-1,3(2H,5H)-dione; Homo sapiens [Suciu 2018]
- 7-[(4-chlorophenyl)methyl]-2-[(2,3-dihydro-4H-1,4-benzoxazine-4-carbonyl)oxy]tetrahydroimidazo[1,5-a]pyrazine-1,3(2H,5H)-dione (the optimized N-hydroxyhydantoin carbamate inhibitor preserves Wnt-mediated cell signaling in the presence of NOTUM and is also converted into an activity-based protein profiling (ABPP) probe for visualizing NOTUM in native biological systems. NOTUM inhibitors have potential for treating degenerative diseases); Homo sapiens [Suciu 2018]
- Phenylmethanesulfonylfluoride (strong inhibition of 4-nitrophenylacetate hydrolysis); Homo sapiens [Kakugawa 2015]
- Triton X-100 (strong inhibition of 4-nitrophenylacetate hydrolysis); Homo sapiens [Kakugawa 2015]

IC50:
- 0.000013 mM for 7-(4-chlorobenzyl)-1,3-dioxohexahydroimidazo[1,5-a]pyrazin-2(3H)-yl 2,3-dihydro-4Hbenzo[b][1,4]oxazine-4-carboxylate (pH and temperature not specified in the publication); Homo sapiens [Suciu 2018]
- 0.000013 mM for 7-[(4-chlorophenyl)methyl]-2-[(2,3-dihydro-4H-1,4-benzoxazine-4-carbonyl)oxy]tetrahydroimidazo[1,5-a]pyrazine-1,3(2H,5H)-dione (IC50 value is determined by competitive gel-based activity-based protein profiling, pH and temperature not specified in the publication); Homo sapiens [Suciu 2018]
- 0.0002 mM for 7-[(2-chlorophenyl)methyl]-2-([4-(4-methoxyphenyl)piperazine-1-carbonyl]oxy)tetrahydroimidazo[1,5-a]pyrazine-1,3(2H,5H)-dione (IC50 value is determined by competitive gel-based activity-based protein profiling, pH and temperature not specified in the publication); Homo sapiens [Suciu 2018]
- 0.00029 mM for 7-[(4-chlorophenyl)methyl]-2-([4-(4-methoxyphenyl)piperazine-1-carbonyl]oxy)tetrahydroimidazo[1,5-a]pyrazine-1,3(2H,5H)-dione (IC50 value is determined by competitive gel-based activity-based protein profiling, pH and temperature not specified in the publication); Homo sapiens [Suciu 2018]
- 0.000677 mM for 7-[(4-bromophenyl)methyl]-2-[[4-(4-methoxyphenyl)piperazine-1-carbonyl]oxy]tetrahydroimidazo[1,5-a]pyrazine-1,3(2H,5H)-dione (IC50 value is determined by competitive gel-based activity-based protein profiling, pH and temperature not specified in the publication); Homo sapiens [Suciu 2018]
- 0.001506 mM for 2-[(2,3-dihydro-4H-1,4-benzoxazine-4-carbonyl)oxy]-7-[(6-phenoxypyridin-3-yl)methyl]tetrahydroimidazo[1,5-a]pyrazine-1,3(2H,5H)-dione (IC50 value is determined by competitive gel-based activity-based protein profiling, pH and temperature not specified in the publication); Homo sapiens [Suciu 2018]
- 0.01 mM for 7-(4-chlorobenzoyl)-2-[(2,3-dihydro-4H-1,4-benzoxazine-4-carbonyl)oxy]tetrahydroimidazo[1,5-a]pyrazine-1,3(2H,5H)-dione (above 0.01 mM, IC50 value is determined by competitive gel-based activity-based protein profiling, pH and temperature not specified in the publication); Homo sapiens [Suciu 2018]
- 0.01 mM for 7-[(3-chlorophenyl)methyl]-2-([4-(4-methoxyphenyl)piperazine-1-carbonyl]oxy)tetrahydroimidazo[1,5-a]pyrazine-1,3(2H,5H)-dione (above 0.01 mM, IC50 value is determined by competitive gel-based activity-based protein profiling, pH and temperature not specified in the publication); Homo sapiens [Suciu 2018]

Function:
- metabolism (the enzyme removes the palmitoleate modification that is introduced to specific L-serine residues in Wnt proteins by [Wnt protein]-O-palmitoleoyl transferase); Homo sapiens [Suciu 2018]
- physiological function (Notum requires glypicans to suppress Wnt signalling, but does not cleave their glycophosphatidylinositol anchor. Glycosaminoglycan binding sites on Notum probably help to co-localize with Wnt proteins. A large hydrophobic pocket at the active site accommodates palmitoleate); Drosophila melanogaster, Homo sapiens [Kakugawa 2015]
- physiological function (Notum1a contributes to a self-regulatory loop that restricts Wnt/betA-catenin signaling. Notum 1a does not interact with Glypican 4, an essential component of the Wnt/planar cell polarity pathway, but plays specific role in the developing vertebrate embryo. In cultured cells, Notum1a inhibits Wnt/beta-catenin signaling); Danio rerio [Flowers 2012]
- physiological function (notum has a role in promoting brain cell numbers during conditions of brain cell loss through tissue remodeling. Notum inhibits wnt11-6 to control brain size in regenerative degrowth and growth. Notum and wnt11-6 antagonism acts in an essentially constitutive process to control brain cell number, potentially through the determination and maintenance of a size set-point for the planarian brain. Notum and wnt11-6 regulate neoblast differentiation to influence brain size. Inhibition of notum does not significantly alter the density of neurons within the brain or average neuronal cell size, indicating that notum is likely to regulate brain:body proportion principally through the regulation of brain cell number); Schmidtea mediterranea [Hill 2015]

Expression:
- up-regulated (Notum1a expression requires Wnt/beta-catenin signaling); Danio rerio [Flowers 2012]

Source tissue:
- blastoderm (expression of Notum1a first appears around the blastoderm margin prior to the onset of gastrulation); Danio rerio [Flowers 2012]
- brain; Schmidtea mediterranea [Hill 2015]
- central nervous system (at 24 h post fertilization, expression is particularly pronounced in the central nervous system, including the dorsal neural tube and the midbrain-hindbrain boundary); Danio rerio [Flowers 2012]
- embryo; Danio rerio [Flowers 2012]
- neural plate (Notum1a is expressed in the lateral edges and midline of the posterior neural plate. During segmentation, it is expressed in stripes at the lateral edges and adjacent to the midline of the neural plate); Danio rerio [Flowers 2012]
- SW-620 cell; Homo sapiens [Suciu 2018]

Molecular weight:
- 54000 Da (calculated from sequence); Homo sapiens [Suciu 2018]

Crystal structure:
- nine crystal forms at resolutions between 1.4 and 2.8 A. The catalytic triad comprises Ser232, Asp340 and His389; Homo sapiens [Kakugawa 2015]

Application:
- drug development (NOTUM inhibitors have potential for treating degenerative diseases); Homo sapiens [Suciu 2018]

Enzyme: EC 3.1.1.98: [Wnt protein] O-palmitoleoyl-L-serine hydrolase.
Protein:
- notum (F8U830); Schmidtea mediterranea [Hill 2015]
- NOTUM (Q6P988); Homo sapiens [Kakugawa 2015, Suciu 2018]
- Notum (Q9VUX3); Drosophila melanogaster [Kakugawa 2015]
- notum1a (C5H5C4); Danio rerio [Flowers 2012]
Names used:
- Notum; Homo sapiens, Schmidtea mediterranea [Suciu 2018, Hill 2015]
- Notum 1a; Danio rerio [Flowers 2012]

References:
[Flowers 2012] Flowers, G.P.; Topczewska, J.M.; Topczewski, J. A zebrafish Notum homolog specifically blocks the Wnt/beta-catenin signaling pathway (2012), Development, 139, 2416-2425.
[Kakugawa 2015] Kakugawa, S.; Langton, P.F.; Zebisch, M.; Howell, S.A.; Chang, T.H.; Liu, Y.; Feizi, T.; Bineva, G.; OReilly, N.; Snijders, A.P.; Jones, E.Y.; Vincent, J.P. Notum deacylates Wnt proteins to suppress signalling activity (2015), Nature, 519, 187-192.
[Suciu 2018] Suciu, R.M.; Cognetta, A.B.; Potter, Z.E.; Cravatt, B.F. Selective irreversible inhibitors of the Wnt-deacylating enzyme NOTUM developed by activity-based protein profiling (2018), ACS Med. Chem. Lett., 9, 563-568 .
[Hill 2015] Hill, E.M.; Petersen, C.P. Wnt/Notum spatial feedback inhibition controls neoblast differentiation to regulate reversible growth of the planarian brain (2015), Development, 142, 4217-4229 .